Reaction: (2R,3S)-tartrate (MNXM1031) = trans-2,3-epoxysuccinate (MNXM4848) + H2O (WATER)
Mass and charge balanced.

The same reaction in each source database:
- KEGG: trans-2,3-Epoxysuccinate + H2O <=> meso-Tartaric acid
- MetaCyc: H2O + trans-2,3-epoxysuccinate => meso-tartrate
- Rhea: trans-2,3-epoxysuccinate + H2O = (2R,3S)-tartrate
- ModelSEED: H2O + trans-2,3-Epoxysuccinate = meso-Tartrate

Names: trans-2,3-epoxysuccinate hydrolase; trans-2,3-Epoxysuccinate hydrolase; R02547; tartrate epoxydase; trans-epoxysuccinate hydratase; trans-epoxysuccinate hydrolase
EC numbers: 3.3.2.4 (trans-epoxysuccinate hydrolase)
Source identifiers: KEGG R02547, MetaCyc TRANS-EPOXYSUCCINATE-HYDROLASE-RXN, Rhea 20740, ModelSEED rxn01849
MetaNetX MNXR107570
